EC 2.1.1.233: [phosphatase 2A protein]-leucine-carboxy methyltransferase

Other names: leucine carboxy methyltransferase-1
Class: Transferases (EC 2.-.-.-) > Transferring one-carbon groups (EC 2.1.-.-) > Methyltransferases (EC 2.1.1.-)
Reaction catalysed:
- [phosphatase 2A protein]-C-terminal L-leucine + S-adenosyl-L-methionine = [phosphatase 2A protein]-C-terminal L-leucine methyl ester + S-adenosyl-L-homocysteine
Rhea reactions: [phosphatase 2A protein]-C-terminal L-leucine + S-adenosyl-L-methionine = [phosphatase 2A protein]-C-terminal L-leucine methyl ester + S-adenosyl-L-homocysteine (RHEA:48544)
Comments:
- Methylates the C-terminal leucine of phosphatase 2A.
- A key regulator of protein phosphatase 2A.
- The methyl ester is hydrolyzed by EC 3.1.1.89.
- Occurs mainly in the cytoplasm, Golgi region and late endosomes.

Swiss-Prot proteins (21 in 21 organisms):
- Arabidopsis thaliana (Mouse-ear cress): LCMT1 (Q8VY08)
- Aspergillus fumigatus (strain ATCC MYA-4609 / CBS 101355 / FGSC A1100 / Af293) (Neosartorya fumigata): ppm1 (Q4WS57)
- Aspergillus nidulans (strain FGSC A4 / ATCC 38163 / CBS 112.46 / NRRL 194 / M139) (Emericella nidulans): ppm1 (Q5AQJ2)
- Bos taurus (Bovine): LCMT1 (Q3T0H0)
- Caenorhabditis briggsae: lcmt-1 (Q60YU0)
- Caenorhabditis elegans: lcmt-1 (P46554)
- Candida albicans (strain SC5314 / ATCC MYA-2876) (Yeast): PPM1 (Q5A387)
- Candida glabrata (strain ATCC 2001 / BCRC 20586 / JCM 3761 / NBRC 0622 / NRRL Y-65 / CBS 138) (Yeast) (Nakaseomyces glabratus): PPM1 (Q6FUI5)
- Cryptococcus deneoformans (strain B-3501A) (Cryptococcus neoformans var. neoformans serotype D): PPM1 (P0CO57)
- Cryptococcus deneoformans (strain JEC21 / ATCC MYA-565) (Cryptococcus neoformans var. neoformans serotype D): PPM1 (P0CO56)
- Debaryomyces hansenii (strain ATCC 36239 / CBS 767 / BCRC 21394 / JCM 1990 / NBRC 0083 / IGC 2968) (Yeast) (Torulaspora hansenii): PPM1 (Q6BQD2)
- Eremothecium gossypii (strain ATCC 10895 / CBS 109.51 / FGSC 9923 / NRRL Y-1056) (Yeast) (Ashbya gossypii): PPM1 (Q759U5)
- Gibberella zeae (strain ATCC MYA-4620 / CBS 123657 / FGSC 9075 / NRRL 31084 / PH-1) (Wheat head blight fungus) (Fusarium graminearum): PPM1 (Q4ICG8)
- Homo sapiens (Human): LCMT1 (Q9UIC8)
- Kluyveromyces lactis (strain ATCC 8585 / CBS 2359 / DSM 70799 / NBRC 1267 / NRRL Y-1140 / WM37) (Yeast) (Candida sphaerica): PPM1 (Q6CWW0)
- Mycosarcoma maydis (Corn smut fungus) (Ustilago maydis): PPM1 (Q4P4G2)
- Neurospora crassa (strain ATCC 24698 / 74-OR23-1A / CBS 708.71 / DSM 1257 / FGSC 987): ppm-1 (Q7SAP7)
- Rattus norvegicus (Rat): Lcmt1 (Q6P4Z6)
- Saccharomyces cerevisiae (strain ATCC 204508 / S288c) (Baker's yeast): PPM1 (Q04081)
- Schizosaccharomyces pombe (strain 972 / ATCC 24843) (Fission yeast): ppm1 (O94257)
- Yarrowia lipolytica (strain CLIB 122 / E 150) (Yeast) (Candida lipolytica): PPM1 (Q6C997)
